Pathway: peptidoglycan biosynthesis
Organism: Lactiplantibacillus plantarum (strain ATCC BAA-793 / NCIMB 8826 / WCFS1) (Lactobacillus plantarum)

Class: Cell wall biogenesis

Member: D-alanine--D-alanine ligase, gene ddl (lp_2345), UniProt Q88UV8, EC 6.3.2.4
  2 D-alanine + ATP = D-alanyl-D-alanine + ADP + phosphate + H(+) [RHEA:11224]
  Cofactors: Mg(2+), Mn(2+)
  Location: Cytoplasm
  Function: Cell wall formation.
  Evidence for the pathway: by sequence model
Member: Phospho-N-acetylmuramoyl-pentapeptide-transferase, gene mraY (lp_2199), UniProt Q88V79, EC 2.7.8.13
  UDP-N-acetyl-alpha-D-muramoyl-L-alanyl-gamma-D-glutamyl-L-lysyl-D-alanyl-D-alanine + di-trans,octa-cis-undecaprenyl phosphate = Mur2Ac(oyl-L-Ala-gamma-D-Glu-L-Lys-D-Ala-D-Ala)-di-trans,octa-cis-undecaprenyl diphosphate + UMP [RHEA:21920]
  Cofactors: Mg(2+)
  Location: Cell membrane; Multi-pass membrane protein
  Function: Catalyzes the initial step of the lipid cycle reactions in the biosynthesis of the cell wall peptidoglycan: transfers peptidoglycan precursor phospho-MurNAc-pentapeptide from UDP-MurNAc-pentapeptide onto the lipid carrier undecaprenyl phosphate, yielding undecaprenyl-pyrophosphoryl-MurNAc-pentapeptide, known as lipid I.
  Evidence for the pathway: by sequence model
Member: UDP-N-acetylglucosamine 1-carboxyvinyltransferase 1, gene murA1 (lp_2361), UniProt Q88UU5, EC 2.5.1.7
  phosphoenolpyruvate + UDP-N-acetyl-alpha-D-glucosamine = UDP-N-acetyl-3-O-(1-carboxyvinyl)-alpha-D-glucosamine + phosphate [RHEA:18681]
  Location: Cytoplasm
  Evidence for the pathway: by sequence model
Member: UDP-N-acetylglucosamine 1-carboxyvinyltransferase 2, gene murA2 (lp_0510), UniProt Q88Z54, EC 2.5.1.7
  phosphoenolpyruvate + UDP-N-acetyl-alpha-D-glucosamine = UDP-N-acetyl-3-O-(1-carboxyvinyl)-alpha-D-glucosamine + phosphate [RHEA:18681]
  Location: Cytoplasm
  Evidence for the pathway: by sequence model
Member: UDP-N-acetylenolpyruvoylglucosamine reductase, gene murB (lp_0814), UniProt Q88YF4, EC 1.3.1.98
  UDP-N-acetyl-alpha-D-muramate + NADP(+) = UDP-N-acetyl-3-O-(1-carboxyvinyl)-alpha-D-glucosamine + NADPH + H(+) [RHEA:12248]
  Cofactors: FAD
  Location: Cytoplasm
  Function: Cell wall formation.
  Evidence for the pathway: by sequence model
Member: UDP-N-acetylmuramate--L-alanine ligase, gene murC (lp_1462), UniProt Q88WZ5, EC 6.3.2.8
  UDP-N-acetyl-alpha-D-muramate + L-alanine + ATP = UDP-N-acetyl-alpha-D-muramoyl-L-alanine + ADP + phosphate + H(+) [RHEA:23372]
  Location: Cytoplasm
  Evidence for the pathway: by sequence model
Member: UDP-N-acetylmuramoylalanine--D-glutamate ligase, gene murD (lp_2197), UniProt Q88V80, EC 6.3.2.9
  UDP-N-acetyl-alpha-D-muramoyl-L-alanine + D-glutamate + ATP = UDP-N-acetyl-alpha-D-muramoyl-L-alanyl-D-glutamate + ADP + phosphate + H(+) [RHEA:16429]
  Location: Cytoplasm
  Function: Cell wall formation. Catalyzes the addition of glutamate to the nucleotide precursor UDP-N-acetylmuramoyl-L-alanine (UMA).
  Evidence for the pathway: by sequence model
Member: UDP-N-acetylmuramoyl-L-alanyl-D-glutamate--2,6-diaminopimelate ligase, gene murE (lp_0977), UniProt Q88Y23, EC 6.3.2.13
  UDP-N-acetyl-alpha-D-muramoyl-L-alanyl-D-glutamate + meso-2,6-diaminopimelate + ATP = UDP-N-acetyl-alpha-D-muramoyl-L-alanyl-gamma-D-glutamyl-meso-2,6-diaminopimelate + ADP + phosphate + H(+) [RHEA:23676]
  Cofactors: Mg(2+)
  Location: Cytoplasm
  Evidence for the pathway: by sequence model
Member: UDP-N-acetylglucosamine--N-acetylmuramyl-(pentapeptide) pyrophosphoryl-undecaprenol N-acetylglucosamine transferase, gene murG (lp_2196), UniProt Q88V81, EC 2.4.1.227
  Mur2Ac(oyl-L-Ala-gamma-D-Glu-L-Lys-D-Ala-D-Ala)-di-trans,octa-cis-undecaprenyl diphosphate + UDP-N-acetyl-alpha-D-glucosamine = beta-D-GlcNAc-(1->4)-Mur2Ac(oyl-L-Ala-gamma-D-Glu-L-Lys-D-Ala-D-Ala)-di-trans,octa-cis-undecaprenyl diphosphate + UDP + H(+) [RHEA:23192]
  Location: Cell membrane; Peripheral membrane protein; Cytoplasmic side
  Evidence for the pathway: by sequence model
Member: Glutamate racemase, gene murI (lp_2268), UniProt Q88V19, EC 5.1.1.3
  L-glutamate = D-glutamate [RHEA:12813]
  Function: Provides the (R)-glutamate required for cell wall biosynthesis.
  Evidence for the pathway: by sequence model
